Rodatristat ethyl (USAN)
KEGG drug D11318

Properties
  Formula: C29H31ClF3N5O3
  Exact mass: 589.2068
  Mol weight: 590.03

Efficacy
  Antihypertensive, Tryptophan hydroxylase inhibitor

Targets
  TPH1

Pathways of the targets
  Tryptophan metabolism (hsa00380)
  Serotonergic synapse (hsa04726)

Classification
  Target-based classification of drugs > Enzymes > Oxidoreductases (EC1) > Other monooxygenases > TPH1

Comment
  Treatment of pulmonary arterial hypertension
  Chemical structure group: DG02986

Cross-references
  CAS: 1673571-51-1
  PubChem: 384585296
